Snhg3: innate immunity interactions
Curated in InnateDB. Organism: Mus musculus.

Complex of 291 interactors (physical association; G3bp1 rna, Mug1 rna, Sepsecs rna, Kif24 rna, Rtn3 rna, Tmem210 rna, Bpifb5 rna, Bcas1 rna, Mamld1 rna, 4933411K16Rik rna, Mfge8 rna, Tead3 rna, Cope rna, P4htm rna, Dnttip1 rna, Rab11fip2 rna, Dnajc10 rna, Src rna, Fbxo28 rna, Fstl4 rna, Mrpl15 rna, Zc3h10 rna, Mob3b rna, Mt4 rna, Bdkrb1 rna, Hmox1 rna, 6030452D12Rik rna, Ubr3 rna, Ikbke rna, Ctnna1 rna, Dcaf7 rna, Kndc1 rna, Camk1g rna, Dcaf5 rna, Hira rna, Ranbp2 rna, Kpnb1 rna, Mink1 rna, BC025446 rna, 1700019G17Rik rna, Ddx17 rna, Taar9 rna, Pgf rna, Mapk8ip2 rna, Rps2 rna, Slc25a4 rna, Chid1 rna, Slc25a1 rna, Pycrl rna, Tmprss3 rna, Gm6460 rna, Draxin rna, Tnxb rna, Fus rna, Rangap1 rna, Stk17b rna, Gtpbp6 rna, Fgfr4 rna, Miox rna, 2310061C15Rik rna, Tnrc6c rna, Nlrc5 rna, Epn1 rna, Dlst rna, Neu1 rna, Asb13 rna, Rere rna, Luc7l2 rna, Srsf1 rna, Ccnc rna, Ebf4 rna, Chd4 rna, Mknk2 rna, Hadh rna, Scarf2 rna, 2310036O22Rik rna, Acsf2 rna, Cxcr4 rna, Ddi2 rna, Mtch2 rna, Zfp692 rna, Ifngr2 rna, March6 rna, Rundc3a rna, Snhg3 rna, Kpna2 rna, Sox15 rna, BC005537 rna, Hdac10 rna, Pcsk7 rna, Npm3 rna, Pfkl rna, Gabarap rna, Serpina10 rna, Ddx51 rna, Sdk2 rna, Csnk1g2 rna, Pi4ka rna, Rnf115 rna, Sumo3 rna, Gnpat rna, Masp2 rna, Tbrg4 rna, Vamp2 rna, Sdf2l1 rna, Alg9 rna, Cth rna, Parvg rna, Tssk5 rna, Sh3rf1 rna, Zranb2 rna, Sec24c rna, Recql5 rna, Psmd6 rna, Parl rna, Rsl24d1 rna, Rnf5 rna, Mdn1 rna, Rab4b rna, Rexo1 rna, Thumpd3 rna, Atp13a2 rna, Pou2af1 rna, Timm23 rna, Chd3 rna, Tmbim6 rna, Ifrd2 rna, Srsf5 rna, Gnas rna, Smg5 rna, Hnrnpab rna, Mal rna, Pex19 rna, Srpr rna, Rnf4 rna, Olfr1163 rna, Traf2 rna, Bap1 rna, Aspa rna, Shisa5 rna, Acaca rna, Ddx50 rna, Olfr684 rna, Rbx1 rna, Coq6 rna, Dtnb rna, Eif4g1 rna, Morc2a rna, Opn5 rna, Anapc2 rna, Lrrc33 rna, Rabggtb rna, Pdia6 rna, Tcf3 rna, Glt8d1 rna, Wdr61 rna, Inhbb rna, Adnp2 rna, Ilf3 rna, Ubp1 rna, Ranbp3 rna, R3hdm1 rna, Mcm7 rna, Xrn2 rna, Hiat1 rna, Mcm4 rna, Pa2g4 rna, P2rx4 rna, Dand5 rna, Slc29a1 rna, Elovl1 rna, Ccna2 rna, Rbm38 rna, Dtymk rna, Appbp2 rna, ORF61 rna, Mef2d rna, Mkrn1 rna, Tkt rna, Ddx49 rna, Dgkz rna, Amy1 rna, Nat10 rna, Ankzf1 rna, Cabin1 rna, Ptp4a2 rna, Lactb2 rna, Pml rna, Imp3 rna, Polr2d rna, Bst2 rna, Emd rna, 2010204K13Rik rna, D4Wsu53e rna, Lrrc71 rna, Rcl1 rna, Arhgap23 rna, Ahcy rna, Bhlhe40 rna, Cyb5r1 rna, Bag3 rna, Ivns1abp rna, Lphn1 rna, Ak2 rna, Spcs3 rna, Tug1 rna, Nedd8 rna, B4galt1 rna, Pitpnm2 rna, 2410001C21Rik rna, Actc1 rna, Rasal1 rna, Rnf123 rna, TDPOZ1 rna, 1300001I01Rik rna, Xrcc6bp1 rna, Rer1 rna, Cyb5b rna, Pcnp rna, Stmn1 rna, Nup62 rna, Gna11 rna, Ncapd2 rna, Dpp7 rna, Vipas39 rna, Arfgap1 rna, Cd72 rna, Mll2 rna, Klhdc2 rna, Mll3 rna, Rmnd1 rna, 2810008D09Rik rna, Wdr77 rna, Slc35c2 rna, Tlk2 rna, Pdcd6 rna, Irf3 rna, Rgl2 rna, Rrnad1 rna, Clk1 rna, BC005624 rna, Zcchc17 rna, Fermt3 rna, Dync1li1 rna, Ing4 rna, Ace rna, Mettl22 rna, Tef rna, Dnaja3 rna, Pafah1b3 rna, Pdcd11 rna, Atp2a1 rna, Sall1 rna, Ctsa rna, Atg4d rna, Rbm6 rna, Slc25a12 rna, Psmb7 rna, Dctn2 rna, Ino80 rna, Chtop rna, Fbxl3 rna, Bmi1 rna, Csnk1d rna, Arl1 rna, Clcn4-2 rna, Tuba3a rna, Oxct1 rna, Trim25 rna, Tbc1d23 rna, Pnp rna, Mbtd1 rna, Trim11 rna, Akt3 rna, Kif1c rna, Prpsap1 rna, Smap2 rna, Larp1 rna, Olfr456 rna, Supt4h1 rna, Spata2 rna, Uhrf1bp1l rna, Sae1 rna). rna immunoprecipitation, B cell, spleen, PMID 23553835